RASA4 (Homo sapiens): relations recorded in Comparative Toxicogenomics Database
Pathway Commons computed the links between genes from records about chemicals. Many just mean that two genes share a chemical or a treatment in the cited papers.

RASA4 has its expression controlled by PIK3CA [PMID 20453058].
RASA4 is affected by 17beta-estradiol [PMID 31614463]; Arsenic Trioxide [PMID 26705709]; BKM120 [PMID 36139627]; Glyphosate [PMID 31295307]; Lactic Acid [PMID 30851411]; aristolochic acid A [PMID 33212167]; benzo[a]pyrene [PMID 21871943, 22610609]; cisplatin [PMID 27392435]; ethyl methanesulfonate [PMID 23649840]; methyl methanesulfonate [PMID 23649840]; niclosamide [PMID 36318118]; paracetamol [PMID 29067470, 33387578]; phenylmercury acetate [PMID 26272509]; sodium arsenite [PMID 34032870]; sotorasib [PMID 36139627]; trametinib [PMID 36139627]; valproic acid [PMID 23179753, 26272509, 28001369, 29154799].